7-methoxy, 4',5,6,7-tetrahydroxyisoflavone (cpd28834) in ModelSEED biochemistry

formula C16H12O6, charge 0, mass 300.267

Formed in:
- S-Adenosyl-L-methionine + 4',5,6,7-tetrahydroxyisoflavone <=> S-Adenosyl-homocysteine + H+ + 7-methoxy, 4',5,6,7-tetrahydroxyisoflavone (rxn28815, EC 2.1.1.-)
Consumed in:
- 7-methoxy, 4',5,6,7-tetrahydroxyisoflavone <=> 3 H+ + Irilone (rxn28818)